Pathway figure: Involvement of the endothelin, nitric oxide (NO) and prostacyclin pathways in the pathogenesis of pulmonary arterial hypertension
Paper: The Changing Landscape of Pulmonary Arterial Hypertension in the Adult with Congenital Heart Disease. Alexandra C. van Dissel, et al. J Clin Med. 2017 Apr;6(4):40. PMC5406772, F3
Candidate Homo sapiens genes, from OCR of the figure and alias matching: EDN1, ERAS, SGCB

Caption: Involvement of the endothelin, nitric oxide (NO) and prostacyclin pathways in the pathogenesis of pulmonary arterial hypertension. (Left) In the endothelin pathway the effects of endothelin (ET)-1 are mediated via the ETA and ETB receptors in the smooth muscle cells. Receptor binding leads to mobilization of Ca2+ resulting in vasoconstriction and proliferation. Selective and dual endothelin receptor antagonists (ERAs) inhibit this pathway; (Middle) The nitric oxide pathway involves the production of cyclic guanosine monophosphate (cGMP), which leads to inhibition of Ca2+ entry, resulting in vasodilation and antiproliferation. Soluble guanylate cyclase (sGC) stimulators and phosphodiesterase type 5 inhibitors (PDE-5i) activate this pathway; (Right) In the prostacyclin (PGI2) pathway, prostanoid receptors IP, EP3, and TP regulate vessel tone (other prostanoid target receptors are not functionally expressed in the pulmonary artery). Selective non-prostanoid IP receptor agonists and PGI2 analogues bind to the IP receptor, which induces adenylate cyclase activity, cyclic adenosine monophosphate (cAMP) production, resulting in decreased Ca2+ and leads to vasodilation and antiproliferation. Some PGI2 analogues also bind to EP3 receptor leading to a decrease in cAMP, which blocks vasodilation.
